Pathway figure: llustration of biochemical interactions: the carnitine shuttle, fatty acid oxidation, and glycolysis
Paper: Inborn Errors of Energy Metabolism Associated with Myopathies. Anibh M. Das, et al. J Biomed Biotechnol. 2010;2010:340849. PMC2877206, Figure 2
Automatic matches of the figure's words to Homo sapiens gene names (unchecked): PDHB, PDHA1, SLC25A20, PDHX, CPT2, DLD, CHPT1, PDHA2, DLAT, PC

Caption: llustration of biochemical interactions: the carnitine shuttle, fatty acid oxidation, and glycolysis. The mitochondrial membrane is not permeable to long-chain fatty acids. The carnitine shuttle has to be used to transfer long-chain fatty acids to the mitochondrial matrix space. Once in the mitochondrial matrix space, long-chain acylcarnitines are converted back to long-chain acyl-coenzyme A derivatives and free carnitine via CPT2. Free carnitine is released and the acyl-coenzyme A derivatives will enter the beta-oxidation pathway. CPT1: Carnitine-Palmitoyltransferase 1; CPT2: Carnitine-Palmitoyltransferase 2; CAT: Carnitine-/Acylcarnitine-Transferase; LC: Long-chain; TCA: Tricarboxylic acid cycle; PC: Pyruvate Carcoxylase; PDH: Pyruvate Dehydrogenase.
